Relations of Homo sapiens MGAT5B in KEGG, through Pathway Commons
These relations were computed from reaction records, so a cited paper may support only one of the underlying steps.

MGAT5B catalyses a step that follows the step catalysed by A4GALT; ABO; ALG13; ALG14; ALG5; B3GALNT1; B3GALT1; B3GALT2; B3GALT4; B3GALT5; B3GALT6; B3GAT2; B3GNT3; B3GNT5; B3GNT6; B4GALNT1; B4GALT1; B4GALT2; B4GALT4; B4GALT5; B4GALT7; B4GAT1; C1GALT1; CHPF2; CHSY1.
MGAT5B catalyses a step that follows the step catalysed by CSGALNACT2; DPAGT1; DPM2; EXT1; EXTL1; EXTL3; GALNT4; GBGT1; GCNT1; GCNT2; GCNT3; GCNT4; MGAT1; MGAT2; MGAT3; MGAT4B; MGAT4C; MGAT5; PIGA; PIGC; PIGH; PIGP; PIGQ; PIGY; XYLT1.
MGAT5B catalyses a step that follows the step catalysed by XYLT2.
MGAT5B catalyses a step that precedes the step catalysed by A4GALT; ABO; ALG13; ALG14; ALG5; B3GALNT1; B3GALT4; B3GALT5; B3GNT3; B3GNT5; B3GNT6; B4GALNT1; B4GAT1; C1GALT1; CHPF2; CHSY1; CSGALNACT2; DPAGT1; DPM2; EXT1; EXTL1; EXTL3; GALNT4; GBGT1; GCNT1.
MGAT5B catalyses a step that precedes the step catalysed by GCNT2; GCNT3; GCNT4; MGAT1; MGAT2; MGAT3; MGAT4B; MGAT4C; MGAT5; PIGA; PIGC; PIGH; PIGP; PIGQ; PIGY.